Automatic matches of the figure's words to Homo sapiens gene names (unchecked): PDA1, SQSTM1, IDI1, GPT2, CDS1, ERG28, PSD2, ORM1, ORM2, CDK1, PC, CSH1

Caption: Schematic representing pathways involved in fatty acid, sphingolipid, phospholipid and ergosterol synthesis as described in model yeast Saccharomyces cerevisiae and using glucose as the main carbon source for precursors. Proteins associated with each step indicated. Figure made using Bio Render
Paper: Targeting fungal lipid synthesis for antifungal drug development and potentiation of contemporary antifungals. Cecilia Gutierrez-Perez, et al. NPJ Antimicrob Resist. 2025;3(NA). PMC11993586, F1
Pathway figure: Lipid synthesis pathways and associated proteins in this review
